Dsg1a (MGI:MGI:94930)
Organism: Mus musculus
Type: Gene Ontology causal activity model

Annotated activities:
- Dsg1a has protein binding; input Jup [physical interaction: PMID 12847106]
Other statements:
- Dsg1a (located in desmosome (part of skin)) [direct assay: PMID 15775979]
- Dsg1a (located in desmosome) [direct assay: PMID 12631242]
- Dsg1a (located in plasma membrane) [direct assay: PMID 12093888]